MNXR202847: reaction in the MetaNetX namespace

Reaction: S-adenosyl-L-homocysteine + a 5'-end (N(2),N(2),N(7)-trimethyl 5'-triphosphoguanosine)-ribonucleoside in snoRNA = S-adenosyl-L-methionine + a 5'-end (N(2),N(7)-dimethyl 5'-triphosphoguanosine)-ribonucleoside in snoRNA
Not balanced or not checked.
Compounds:
- S-adenosyl-L-homocysteine (MNXM1102167; chebi:57856), C14H20N6O5S, charge 0, SMILES NC1=NC=NC2=C1N=CN2[C@@H]1O[C@H](CSCC[C@H]([NH3+])C(=O)[O-])[C@@H](O)[C@H]1O
- a 5'-end (N(2),N(2),N(7)-trimethyl 5'-triphosphoguanosine)-ribonucleoside in snoRNA (MNXM1563443; rheaG:19090)
- S-adenosyl-L-methionine (MNXM1363767; chebi:59789), C15H23N6O5S, charge 1, SMILES C[S+](CC[C@H]([NH3+])C(=O)[O-])C[C@H]1O[C@@H](N2C=NC3=C2N=CN=C3N)[C@H](O)[C@@H]1O
- a 5'-end (N(2),N(7)-dimethyl 5'-triphosphoguanosine)-ribonucleoside in snoRNA (MNXM1563441; rheaG:19088)

The same reaction in each source database:
- Rhea 78507: a 5'-end (N(2),N(7)-dimethyl 5'-triphosphoguanosine)-ribonucleoside in snoRNA + S-adenosyl-L-methionine = a 5'-end (N(2),N(2),N(7)-trimethyl 5'-triphosphoguanosine)-ribonucleoside in snoRNA + S-adenosyl-L-homocysteine + H(+)
